A compound

Properties:
- Formula: C20H25N7O6
- Exact mass: 459.1866
- Mol weight: 459.46

Reactions:
- this compound + L-Homocysteine <=> Tetrahydrofolate + L-Methionine (R00946, EC 2.1.1.13)
- 5,10-Methylenetetrahydrofolate + 2 Reduced ferredoxin + 2 H+ <=> this compound + 2 Oxidized ferredoxin (R01217, EC 1.5.7.1)
- this compound + NADP+ <=> 5,10-Methylenetetrahydrofolate + NADPH + H+ (R01224, EC 1.5.1.20, 1.5.1.53)
- this compound + Co(I) corrinoid protein + H+ <=> Methyl-Co(III) corrinoid protein + Tetrahydrofolate (R02289, EC 2.1.1.258, 2.1.1.378)
- Trimethylsulfonium + Tetrahydrofolate <=> Dimethyl sulfide + this compound (R02573, EC 2.1.1.19)
- Serotonin + this compound <=> 5-Methoxytryptamine + Tetrahydrofolate (R02912, EC 2.1.1.-)
- this compound + NAD+ <=> 5,10-Methylenetetrahydrofolate + NADH + H+ (R07168, EC 1.5.1.20, 1.5.1.54)
- Syringic acid + Tetrahydrofolate <=> 3-O-Methylgallate + this compound (R09270, EC 2.1.1.-)
- 3-O-Methylgallate + Tetrahydrofolate <=> Gallate + this compound (R09271, EC 2.1.1.341)
- Vanillate + Tetrahydrofolate <=> 3,4-Dihydroxybenzoate + this compound (R10136, EC 2.1.1.341)
- Tetrahydrofolate + Acetyl-CoA <=> this compound + CoA + CO (R10243, EC 2.1.1.258, 2.3.1.169)
- S,S-Dimethyl-beta-propiothetin + Tetrahydrofolate <=> 3-(Methylthio)propanoate + this compound (R10333, EC 2.1.1.269)

Pathways:
- One carbon pool by folate (map00670)
- Carbon fixation pathways in prokaryotes (map00720)
- Metabolic pathways (map01100)
- Microbial metabolism in diverse environments (map01120)
- Carbon metabolism (map01200)
- Antifolate resistance (map01523)
- Cobalamin transport and metabolism (map04980)
- Folate transport and metabolism (map04981)

Modules:
- Reductive acetyl-CoA pathway (Wood-Ljungdahl pathway) (M00377)

Networks:
- Methionine metabolism (nt06030)
- Folate metabolism (nt06038)

Name of this compound: 5-Methyltetrahydrofolate
KEGG compound C00440

Cross-references:
- CAS: 134-35-0
- PubChem: 3729
- ChEBI: 15641
- KNApSAcK: C00007252
- PDB-CCD: C2F[PDBj] THH[PDBj]
- J-GLOBAL: J356.349I
